# phosphatidylethanolamine 1-acylhydrolase
KEGG reaction R02054

Equation
Phosphatidylethanolamine + H2O <=> 2-Acyl-sn-glycero-3-phosphoethanolamine + Fatty acid

Compounds
* H2O (C00001, H2O)
* Fatty acid (C00162, CHO2R)
* Phosphatidylethanolamine (C00350, C7H12NO8PR2)
* 2-Acyl-sn-glycero-3-phosphoethanolamine (C05973, C6H13NO7PR)

Substrate-product pairs
* Fatty acid / Phosphatidylethanolamine (RC00020)
* Phosphatidylethanolamine / 2-Acyl-sn-glycero-3-phosphoethanolamine (RC00041)

Pathways
* Glycerophospholipid metabolism (map00564)

Enzymes
* phospholipase A1 (EC 3.1.1.32)

Orthologs
* phospholipase A1/A2 (pldA, K01058): E. coli pldA
* cGAMP-activated phospholipase (capV, K06900)
* HRAS-like suppressor 3 (PLA2G16, K16817): human PLAAT3, PLAAT2
* phospholipase A1 (DAD1, K16818): Arabidopsis DAD1
* phospholipase A1 (LCAT3, K22389): Arabidopsis LCAT3, AT4G19860
